Long-term potentiation

Organism: Homo sapiens
Source: Reactome R-HSA-9620244; GO: chemical synaptic transmission (GO:0007268)

Parent pathway: Post NMDA receptor activation events

In long-term potentiation (LTP), involved in learning and memory, a brief period of synaptic activity induces a lasting increase in the strength of the synapse. LTP is initiated by NMDA receptor-mediated activation of calcium/calmodulin-dependent protein kinase II (CaMKII), followed by binding of CaMKII to the NMDA receptor and CaMKII-mediated phosphorylation of AMPA receptor subunits (reviewed by Lisman et al. 2012 and Luscher and Malenka 2012).
References, PMID: 22334212, 22510460

Steps, following the curated links (steps without a link are placed after those that make their inputs):

Reaction 1: CALM1 binds NRGN
In the absence of calcium (Ca2+), calmodulin (CALM1) binds to neurogranin (NRGN) (Seeger et al. 2017). NRGN is enriched in dendritic spines where it slows down the diffusion rate of CALM1. NRGN increases the local concentration of CALM1 and enhances Ca2+ sensitivity at the synapse, thereby enhancing synaptic strength. The association between NRGN and CALM1 is dynamic, and NRGN does not sequester CALM1 (Petersen and Gerges 2015). Nrgn knockout mice exhibit impaired synaptic plasticity and spatial learning, with reduced ability to generate activated CaMKII after stimulation (Pak et al. 2000).
NRGN + CALM1 → CALM1:NRGN
Takes place in: cytosol
Where:
  CALM1:NRGN = complex of NRGN, CALM1
References, PMID: 26084473, 11016969, 28449373
Next: step 2

Reaction 2: Calcium binds calmodulin at the synapse
Upon NMDA receptor-mediated increase in calcium (Ca2+) concentration, calmodulin (CALM1, commonly labeled as CaM) is activated by binding to four calcium ions (Crouch and Klee 1980, DeLorenzo 1982). In neurons, CALM1 is concentrated at the synapse by binding to neurogranin (NRGN). After neuronal activation-induced influx of Ca2+, CALM1 dissociates from NRGN and binds to Ca2+ to activate downstream signaling. Dissociation of CALM1 from NRGN may be facilitated by PKC-mediated phosphorylation of NRGN (Zhong et al. 2009).
4 Ca2+ + CALM1:NRGN → NRGN + CALM1:4xCa2+
Takes place in: cytosol
Where:
  CALM1:4xCa2+ = complex of 4 Ca2+, CALM1
References, PMID: 19713936, 7407067, 6122609
Follows, from another pathway: Ca2+ influx into the post-synaptic cell (in Unblocking of NMDA receptors, glutamate binding and activation)

Reaction 3: CaMKII binds activated calmodulin
CaMKII is fully activated upon binding to the complex of calcium and calmodulin (CALM1:4xCa2+), which forms upon influx of calcium ions through activated NMDA receptors. Autophosphorylation increases the affinity of CaMKII for the active calmodulin (CALM1:4xCa2+) (Meyer et al. 1992).
12 CALM1:4xCa2+ + CAMK2 dodecamer → CaMKII dodecamer:CALM1:4xCa2+
Takes place in: cytosol
Where:
  CAMK2 dodecamer = complex of 12 CAMK2A,CAMK2B,(CAMK2D,CAMK2G)
  CAMK2A,CAMK2B,(CAMK2D,CAMK2G) = any of CAMK2A, CAMK2B, CAMK2D, CAMK2G
  CaMKII dodecamer:CALM1:4xCa2+ = complex of 12 CALM1:4xCa2+, CAMK2 dodecamer
References, PMID: 1317063
Follows, from another pathway: Calcium binds calmodulin (in Inactivation, recovery and regulation of the phototransduction cascade)
Next: step 4

Reaction 4: CaMKII autophosphorylates
Binding of the complex of calcium and calmodulin (CALM1:4xCa2+) to CaMKII dodecamer, upon calcium influx through activated NMDA receptors, activates the kinase activity of CaMKII, leading to CaMKII autophosphorylation on threonine residue T286 (T286 in the alpha isoform of CaMKII corresponds to T287 in the beta isoforms of CaMKII). Autophosphorylation increases the affinity of CaMKII for calmodulin, but once autophosphorylated, CaMKII remains partially catalytically active even after dissociation of calmodulin (Schworer et al. 1986, Meyer et al. 1992).
CaMKII dodecamer:CALM1:4xCa2+ + 12 ATP → p-T286-CaMKII dodecamer:CALM1:4xCa2+ + 12 ADP
Takes place in: cytosol
Catalysed by: CaMKII dodecamer:CALM1:4xCa2+, calcium/calmodulin-dependent protein kinase activity (active unit: CAMK2 dodecamer) (EC 2.7.11.17)
Where:
  p-T286-CaMKII dodecamer:CALM1:4xCa2+ = complex of 12 CALM1:4xCa2+, p-T286-CAMK2 dodecamer
  p-T286-CAMK2 dodecamer = complex of 12 p-T286-CAMK2A,p-T287-CAMK2B,(p-T287-CAMK2D,p-T287-CAMK2G)
  p-T286-CAMK2A,p-T287-CAMK2B,(p-T287-CAMK2D,p-T287-CAMK2G) = any of p-T286-CAMK2A, p-T287-CAMK2B, p-T287-CAMK2D, p-T287-CAMK2G
  p-T286-CAMK2A: with O-phospho-L-threonine at 286
  p-T287-CAMK2B: with O-phospho-L-threonine at 287
  p-T287-CAMK2D: with O-phospho-L-threonine at 287
  p-T287-CAMK2G: with O-phospho-L-threonine at 287
References, PMID: 1317063, 3722161
Next: step 5
Leads on, in another pathway, to: p-T287-CAMK2G:CALM1:4xCa2+ enters nucleus (in CREB1 phosphorylation through the activation of CaMKII/CaMKK/CaMKIV cascasde)

Reaction 5: CaMKII binds activated NMDA receptor
CaMKII can independentl bind to NMDA receptor-associated proteins alpha-actinin-2 (ACTN2) and densin-180 (LRRC7), as well as the NMDA receptor subunit GluN2B (GRIN2B, NR2B). Any of the four CAMK2 isoforms, CAMK2A, CAMK2B, CAMK2D or CAMK2G, which associate to form homomeric or heteromeric CaMKII dodecamers, can bind to ACTN2 and GluN2B, while LRRC7 shows the highest affinity for CAMK2A (Husi et al. 2000, Robison et al. 2005). Binding of CaMKII to the NMDA receptor-associated proteins is independent of CaMKII phosphorylation (Robinson et al. 2005), but phosphorylation of CaMKII on threonine residue T286 (T287 in CAMK2B, CAMK2D and CAMK2G) is needed for binding to GluN2B (Strack and Colbran 1998, Bayer et al. 2001). Binding to activated calmodulin is needed for translocation of CaMKII from the cytosol to the postsynaptic density (PSD). In the cytosol, CaMKII dodecamers containing CAMK2A subunit bind to F-actin. Dissociation of CAMK2A from F-actin requires either autophosphorylation of CAMK2A or binding to activated calmodulin (Shen and Meyer 1999).
Autophosphorylation increases the affinity of CaMKII for calmodulin and binding of CaMKII to the NMDA receptor subunit GluN2B locks the kinase in an active state, thus prolonging CaMKII signaling (Bayer et al. 2001). Prolonged activity of CaMKII is implicated in long-term potentiation (LTP), which is involved in learning and memory (Fukunaga et al. 1992, Otmakhov et al. 2004). Switching from GluN2B- to GluN2A (GRIN2A)-containing NDMA receptors results in reduced binding of CaMKII to PSD and reduced LTP, which may contribute to reduced synaptic plasticity (Barria and Malinow 2005).
Gly,D-Ser:L-Glu:GRIN1:GRIN2B NMDA receptors [plasma membrane] + p-T286-CaMKII dodecamer:CALM1:4xCa2+ [cytosol] → Gly,D-Ser:L-Glu:GRIN1:GRIN2B NMDA receptors:p-T286-CaMKII dodecamer:CALM1:4xCa2+ [plasma membrane]
Where:
  Gly,D-Ser:L-Glu:GRIN1:GRIN2B NMDA receptors = complex of 2 L-Glu, 2 Gly,D-Ser, GRIN1:GRIN2B NMDA receptors:PSD proteins
  L-Glu = L-glutamate(1-)
  Gly,D-Ser = any of Gly, D-Ser
  Gly = glycine zwitterion
  D-Ser = D-serine zwitterion
  GRIN1:GRIN2B NMDA receptors:PSD proteins = complex of LRRC7, GRIN1:GRIN2B NMDA receptors:DLG4:DLG1,DLG2,DLG3,DLG4:NEFL:ACTN2, CAMK2 dodecamer
  GRIN1:GRIN2B NMDA receptors:DLG4:DLG1,DLG2,DLG3,DLG4:NEFL:ACTN2 = complex of ACTN2 homodimer, GRIN1:GRIN2B NMDA receptors:DLG4:DLG1,DLG2,DLG3,DLG4:NEFL
  ACTN2 homodimer = complex of 2 ACTN2
  GRIN1:GRIN2B NMDA receptors:DLG4:DLG1,DLG2,DLG3,DLG4:NEFL = complex of GRIN1:GRIN2B NMDA receptors:DLG4:DLG1,DLG2,DLG3,DLG4, NEFL
  GRIN1:GRIN2B NMDA receptors:DLG4:DLG1,DLG2,DLG3,DLG4 = complex of GRIN1:GRIN2B NMDA receptors, DLG4, DLG1,DLG2,DLG3,DLG4
  GRIN1:GRIN2B NMDA receptors = any of NMDAR, GRIN1:GRIN2B:GRIN2D tri-heterotetramer
  NMDAR = complex of 2 GRIN1, 2 GRIN2B
  GRIN1:GRIN2B:GRIN2D tri-heterotetramer = complex of 2 GRIN1, GRIN2D, GRIN2B
  DLG1,DLG2,DLG3,DLG4 = any of DLG1 homotetramer, DLG2, DLG3, DLG4
  DLG1 homotetramer = complex of 4 DLG1
  Gly,D-Ser:L-Glu:GRIN1:GRIN2B NMDA receptors:p-T286-CaMKII dodecamer:CALM1:4xCa2+ = complex of Gly,D-Ser:L-Glu:GRIN1:GRIN2B NMDA receptors, p-T286-CaMKII dodecamer:CALM1:4xCa2+
References, PMID: 9694809, 15496668, 16120608, 10102820, 10862698, 8385124, 11459059, 16242409
Next: step 6

Reaction 6: CaMKII phosphorylates AMPA receptor
CaMKII, activated by NMDA receptor-mediated calcium influx, translocates to the postsynaptic density (PSD) by binding to the NMDA receptor and phosphorylates AMPA receptor subunit GluA1 (GRIA1, GluR1) and auxiliary proteins. CaMKII-mediated phosphorylation of AMPA receptors enhances association of AMPA the PSD proteins and increases conductance of AMPA receptors (McGlade-McCulloh et al. 1993, Mammen et al. 1997, Strack et al. 1997, Barria et al. 1997, Tomita et al. 2005, Opazo et al. 2010).
Ca impermeable GRIA1:GRIA2 AMPA receptor ligand complex [plasma membrane] + 2 ATP [cytosol] → Ca impermeable p-S849-GRIA1:GRIA2 AMPA receptor ligand complex [plasma membrane] + 2 ADP [cytosol]
Catalysed by: Gly,D-Ser:L-Glu:GRIN1:GRIN2B NMDA receptors:p-T286-CaMKII dodecamer:CALM1:4xCa2+ [plasma membrane], calcium/calmodulin-dependent protein kinase activity (active unit: p-T286-CaMKII dodecamer:CALM1:4xCa2+) (EC 2.7.11.17)
Where:
  Ca impermeable GRIA1:GRIA2 AMPA receptor ligand complex = complex of L-Glu, AMPA receptors containing GluR1 and GluR2
  AMPA receptors containing GluR1 and GluR2 = complex of 2 GRIA2, 2 GRIA1
  Ca impermeable p-S849-GRIA1:GRIA2 AMPA receptor ligand complex = complex of L-Glu, p-S849-GRIA1:GRIA2 AMPA receptor
  p-S849-GRIA1:GRIA2 AMPA receptor = complex of 2 p-S849-GRIA1, 2 GRIA2
  p-S849-GRIA1: with N4-glycosyl-L-asparagine, O-phospho-L-serine at 849
References, PMID: 21135237, 9197267, 9153188, 9405465, 15664178, 8385275, 20670832

Reaction 7: SRC phosphorylates GluN2 (GRIN2) subunits of NMDARs
Non-receptor tyrosine kinase SRC phosphorylates GluN2 (GRIN2, NR2) subunits of the GluN2-containing NMDA receptors. This increases NMDA receptor open time and activity (Yu et al. 1997) and plays a role in long-term potentiation. SRC-mediated phosphorylation of NMDA receptors (NMDARs) is reduced in schizophrenia. Activation of ERBB4 signaling negatively regulates phosphorylation of NMDARs by SRC. ERBB4 signaling is hyperactivated in schizophrenia (Pitcher et al. 2011, Banerjee et al. 2015).
Gly,D-Ser:L-Glu:GRIN1:GRIN2 NMDA receptors [plasma membrane] + ATP [cytosol] → ADP [cytosol] + Gly,D-Ser:L-Glu:GRIN1:p-Y-GRIN2 NMDA receptors [plasma membrane]
Catalysed by: MyrG-p-Y419-SRC [plasma membrane], protein tyrosine kinase activity (active unit: MyrG-p-Y419-SRC) (EC 2.7.10.2)
Inhibited by: NRG1:p-ERBB4 homodimers [plasma membrane]
Where:
  Gly,D-Ser:L-Glu:GRIN1:GRIN2 NMDA receptors = complex of GRIN1:GRIN2 NMDA receptors:PSD proteins, 2 L-Glu, 2 Gly,D-Ser
  GRIN1:GRIN2 NMDA receptors:PSD proteins = complex of LRRC7, CAMK2 dodecamer, GRIN1:GRIN2 NMDA receptors:DLG4:DLG1,DLG2,DLG3,DLG4:NEFL:ACTN2
  GRIN1:GRIN2 NMDA receptors:DLG4:DLG1,DLG2,DLG3,DLG4:NEFL:ACTN2 = complex of GRIN1:GRIN2 NMDA receptors:DLG4:DLG1,DLG2,DLG3,DLG4:NEFL, ACTN2 homodimer
  GRIN1:GRIN2 NMDA receptors:DLG4:DLG1,DLG2,DLG3,DLG4:NEFL = complex of GRIN1:GRIN2 NMDA receptors:DLG4:DLG1,DLG2,DLG3,DLG4, NEFL
  GRIN1:GRIN2 NMDA receptors:DLG4:DLG1,DLG2,DLG3,DLG4 = complex of GRIN1:GRIN2 NMDA receptors, DLG4, DLG1,DLG2,DLG3,DLG4
  GRIN1:GRIN2 NMDA receptors = any of NMDAR, GRIN1:GRIN2A,C,D di-heteromers,GRIN1:GRIN2 tri-heteromers
  GRIN1:GRIN2A,C,D di-heteromers,GRIN1:GRIN2 tri-heteromers = any of GRIN1:GRIN2A di-heterotetramer, GRIN1:GRIN2A:GRIN2C tri-heterotetramer, GRIN1:GRIN2C di-heterotetramer, GRIN1:GRIN2A:GRIN2D tri-heterotetramer, GRIN1:GRIN2B:GRIN2D tri-heterotetramer, GRIN1:GRIN2D di-heterotetramer
  GRIN1:GRIN2A di-heterotetramer = complex of 2 GRIN2A, 2 GRIN1
  GRIN1:GRIN2A:GRIN2C tri-heterotetramer = complex of GRIN2C, GRIN2A, 2 GRIN1
  GRIN1:GRIN2C di-heterotetramer = complex of 2 GRIN2C, 2 GRIN1
  GRIN1:GRIN2A:GRIN2D tri-heterotetramer = complex of GRIN2A, 2 GRIN1, GRIN2D
  GRIN1:GRIN2D di-heterotetramer = complex of 2 GRIN1, 2 GRIN2D
  Gly,D-Ser:L-Glu:GRIN1:p-Y-GRIN2 NMDA receptors = complex of 2 L-Glu, GRIN1:p-Y-GRIN2 NMDA receptors:PSD proteins, 2 Gly,D-Ser
  GRIN1:p-Y-GRIN2 NMDA receptors:PSD proteins = complex of LRRC7, CAMK2 dodecamer, GRIN1:p-Y-GRIN2 NMDA receptors:DLG4:DLG1,DLG2,DLG3,DLG4:NEFL:ACTN2
  GRIN1:p-Y-GRIN2 NMDA receptors:DLG4:DLG1,DLG2,DLG3,DLG4:NEFL:ACTN2 = complex of GRIN1:GRIN2 NMDA receptors:DLG4:DLG1,DLG2,DLG3,DLG4:NEFL, ACTN2 homodimer
  MyrG-p-Y419-SRC: with N-myristoylglycine at 2, O4'-phospho-L-tyrosine at 419
  NRG1:p-ERBB4 homodimers = any of NRG1:p-ERBB4jmAcyt2 homodimer, NRG1:p-ERBB4cyt1 homodimers
  NRG1:p-ERBB4jmAcyt2 homodimer = complex of 2 NRG1:p-ERBB4cyt2
  NRG1:p-ERBB4cyt2 = complex of NRG1, p-Y1172,Y1226-ERBB4 JM-A CYT-2 isoform
  p-Y1172,Y1226-ERBB4 JM-A CYT-2 isoform: with O4'-phospho-L-tyrosine at 1172, O4'-phospho-L-tyrosine at 1226
  NRG1:p-ERBB4cyt1 homodimers = any of NRG1:p-ERBB4jmAcyt1 homodimer, NRG1:p-ERBB4jmBcyt1 homodimer
  NRG1:p-ERBB4jmAcyt1 homodimer = complex of 2 NRG1:p-ERBB4jmAcyt1
  NRG1:p-ERBB4jmAcyt1 = complex of NRG1, p-ERBB4 JM-A CYT-1
  p-ERBB4 JM-A CYT-1: with O4'-phospho-L-tyrosine at 1056, O4'-phospho-L-tyrosine at 1188, O4'-phospho-L-tyrosine at 1242
  NRG1:p-ERBB4jmBcyt1 homodimer = complex of 2 NRG1:p-ERBB4jmBcyt1
  NRG1:p-ERBB4jmBcyt1 = complex of NRG1, p-ERBB4 JM-B CYT-1
  p-ERBB4 JM-B CYT-1: with O4'-phospho-L-tyrosine at 1046, O4'-phospho-L-tyrosine at 1178, O4'-phospho-L-tyrosine at 1232
References, PMID: 21441918, 9005855, 25330739

Members (23): ACTN2, CALM1, CAMK2A, CAMK2B, CAMK2D, CAMK2G, DLG1, DLG2, DLG3, DLG4, ERBB4, GRIA1, GRIA2, GRIN1, GRIN2A, GRIN2B, GRIN2C, GRIN2D, LRRC7, NEFL, NRG1, NRGN, SRC